A compound

Properties
* Formula: C8H6Cl2O3
* Exact mass: 219.9694
* Mol weight: 221.03

Reactions
* this compound + 2-Oxoglutarate + Oxygen <=> 2,4-Dichlorophenol + Glyoxylate + Succinate + CO2 (R05419, EC 1.14.11.-)
* this compound + H+ + 2 e- <=> 4-Chlorophenoxyacetate + Cl- (R05505, EC 1.97.1.-)

Pathways
* Chlorocyclohexane and chlorobenzene degradation (map00361)
* Microbial metabolism in diverse environments (map01120)
* Degradation of aromatic compounds (map01220)

Classification
* Endocrine disrupting compounds > Pesticides and herbicides > Phenoxy herbicides
* Pesticides > Pesticides > Herbicides > Phenoxy herbicides

This compound is 2,4-Dichlorophenoxyacetate.
KEGG compound C03664
Also called: 2,4-Dichlorophenoxyacetic acid; 2,4-D

Cross-references
* CAS: 94-75-7
* PubChem: 6442
* PDB-CCD: CFA[PDBj]
* NIKKAJI: J3.947K
